Organism: Bacillus pumilus SAFR-032
Source: RegPrecise 3
Regulator type: Transcription factor
Regulation mode: repressor
Size: 9 genes in 2 operons
Method: comparative genomics reconstruction; positions are relative to the first gene's start codon

Regulated operons:
Operon hisZ-hisG-hisD-hisB-hisH-hisA-hisF-hisIE
  Site: CATATTAGCGAACTAAAGGA at -62 (score 5.3)
  hisZ (BPUM_3128): ATP phosphoribosyltransferase regulatory subunit (EC 2.4.2.17)
  hisG (BPUM_3127): ATP phosphoribosyltransferase catalytic subunit (EC 2.4.2.17)
  hisD (BPUM_3126): Histidinol dehydrogenase (EC 1.1.1.23)
  hisB (BPUM_3125): Imidazoleglycerol-phosphate dehydratase (EC 4.2.1.19)
  hisH (BPUM_3124): Imidazole glycerol phosphate synthase amidotransferase subunit (EC 2.4.2.-)
  hisA (BPUM_3123): Phosphoribosylformimino-5-aminoimidazole carboxamide ribotide isomerase (EC 5.3.1.16)
  hisF (BPUM_3122): Imidazole glycerol phosphate synthase cyclase subunit (EC 4.1.3.-)
  hisIE (BPUM_3121): Phosphoribosyl-AMP cyclohydrolase (EC 3.5.4.19) / Phosphoribosyl-ATP pyrophosphatase (EC 3.6.1.31)
Operon yuiF
  Site: TACATTAGTAAACTAAAGGA at -36 (score 5.8)
  yuiF (BPUM_2865): Histidine permease

Regulon: HisR regulon
Biological process: Histidine biosynthesis
Effector: Histidine
Regulator family: TrpR
Regulator locus tag: BPUM_0619
Regulog: HisR - Bacillales
